AMIGO3 (Homo sapiens): relations recorded in Comparative Toxicogenomics Database
This database curates links between chemicals and genes. Its gene-to-gene pairs are inferred by rule, often only because both genes are linked to the same chemical, so the cited papers may not show a direct effect.

AMIGO3 has its expression controlled by INS [PMID 28628672].
AMIGO3 is affected by 2-palmitoylglycerol [PMID 37199045]; 3-isobutyl-1-methyl-7H-xanthine [PMID 28628672]; CGP 52608 [PMID 28238834]; acrylamide [PMID 32763439]; benzo[a]pyrene [PMID 27901495]; bisphenol A [PMID 28628672]; bisphenol F [PMID 28628672]; cisplatin [PMID 27392435]; dexamethasone [PMID 28628672]; indometacin [PMID 28628672]; paracetamol [PMID 29067470]; rotenone [PMID 29955902]; urethane [PMID 28818685]; valproic acid [PMID 29154799].
AMIGO3 is in a complex with RORA.